kcnk18 (ZFIN:ZDB-GENE-100405-2)
GO-CAM causal activity model. Organism: Danio rerio.

Annotated activities:
- kcnk18 acts causally upstream of or within stabilization of membrane potential [direct assay: PMID 24311292]
- kcnk18 has outward rectifier potassium channel activity [direct assay: PMID 24311292]